C1b-C1c:*-C6a:C1b+N1a-C1b+N1a
KEGG reaction class RC00299 (atom-type changes at the reaction centre, the different atoms and the matched atoms)

## Substrate-product pairs
L-Tyrosine / Tyramine
1,3-Diaminopropane / L-2,4-Diaminobutanoate
L-Aspartate / beta-Alanine
S-Methyl-L-methionine / 3-Aminopropyl(dimethyl)sulfanium
L-Tryptophan / Tryptamine
Taurine / L-Cysteate
5-Hydroxy-L-tryptophan / Serotonin
Spermidine / Carboxyspermidine
S-Adenosyl-L-methionine / S-Adenosylmethioninamine
L-Phenylalanine / Phenethylamine
3-Hydroxy-L-kynurenine / 3-Hydroxykynurenamine
D-Lysine / Cadaverine
3-Cyano-L-alanine / 3-Aminopropiononitrile
Hypotaurine / 3-Sulfino-L-alanine
5-Hydroxykynurenamine / 5-Hydroxykynurenine
L-Ornithine / Putrescine
gamma-L-Glutamyl-[acp] / 4-Aminobutyryl-[acp]
Phosphatidylethanolamine / Phosphatidylserine
Norspermidine / Carboxynorspermidine
4-Hydroxytryptamine / 4-Hydroxy-L-tryptophan
L-Methionine / 3-Methylthiopropanamine
L-Histidine / Histamine
L-Glutamate / 4-Aminobutanoate
Putrescine / D-Ornithine
L-Arginine / Agmatine
3,4-Dihydroxy-L-phenylalanine / Dopamine
L-Lysine / meso-2,6-Diaminoheptanedioate
L-Lysine / Cadaverine

## Reactions
L-Tyrosine <=> Tyramine + CO2 (R00736)
L-2,4-Diaminobutanoate <=> 1,3-Diaminopropane + CO2 (R07650)
L-Aspartate <=> beta-Alanine + CO2 (R00489)
S-Methyl-L-methionine <=> 3-Aminopropyl(dimethyl)sulfanium (R13449)
L-Tryptophan <=> Tryptamine + CO2 (R00685)
L-Cysteate <=> Taurine + CO2 (R01682)
5-Hydroxy-L-tryptophan <=> Serotonin + CO2 (R02701)
Carboxyspermidine <=> Spermidine + CO2 (R09081)
S-Adenosyl-L-methionine + H+ <=> S-Adenosylmethioninamine + CO2 (R00178)
L-Phenylalanine <=> Phenethylamine + CO2 (R00699)
3-Hydroxy-L-kynurenine <=> 3-Hydroxykynurenamine + CO2 (R04172)
D-Lysine <=> Cadaverine + CO2 (R12305)
3-Cyano-L-alanine <=> 3-Aminopropiononitrile + CO2 (R06614)
3-Sulfino-L-alanine <=> Hypotaurine + CO2 (R02466)
5-Hydroxykynurenamine + CO2 <=> 5-Hydroxykynurenine (R04909)
L-Ornithine <=> Putrescine + CO2 (R00670)
gamma-L-Glutamyl-[acp] <=> 4-Aminobutyryl-[acp] + CO2 (R08907)
Phosphatidylserine <=> Phosphatidylethanolamine + CO2 (R02055)
Carboxynorspermidine <=> Norspermidine + CO2 (R09082)
4-Hydroxy-L-tryptophan <=> 4-Hydroxytryptamine + CO2 (R11932)
L-Methionine <=> 3-Methylthiopropanamine + CO2 (R00656)
L-Histidine <=> Histamine + CO2 (R01167)
L-Glutamate <=> 4-Aminobutanoate + CO2 (R00261)
D-Ornithine <=> Putrescine + CO2 (R12304)
L-Arginine <=> Agmatine + CO2 (R00566)
3,4-Dihydroxy-L-phenylalanine <=> Dopamine + CO2 (R02080)
meso-2,6-Diaminoheptanedioate <=> L-Lysine + CO2 (R00451)
L-Lysine <=> Cadaverine + CO2 (R00462)

## Pathways
Alanine, aspartate and glutamate metabolism (rn00250)
Glycine, serine and threonine metabolism (rn00260)
Cysteine and methionine metabolism (rn00270)
Lysine biosynthesis (rn00300)
Lysine degradation (rn00310)
Arginine and proline metabolism (rn00330)
Histidine metabolism (rn00340)
Tyrosine metabolism (rn00350)
Phenylalanine metabolism (rn00360)
Tryptophan metabolism (rn00380)
beta-Alanine metabolism (rn00410)
Taurine and hypotaurine metabolism (rn00430)
Cyanoamino acid metabolism (rn00460)
D-Amino acid metabolism (rn00470)
Glutathione metabolism (rn00480)
Neomycin, kanamycin and gentamicin biosynthesis (rn00524)
Glycerophospholipid metabolism (rn00564)
Butanoate metabolism (rn00650)
Methane metabolism (rn00680)
Pantothenate and CoA biosynthesis (rn00770)
Indole alkaloid biosynthesis (rn00901)
Sulfur metabolism (rn00920)
Isoquinoline alkaloid biosynthesis (rn00950)
Tropane, piperidine and pyridine alkaloid biosynthesis (rn00960)
Betalain biosynthesis (rn00965)
Biosynthesis of various siderophores (rn00975)
Metabolic pathways (rn01100)
Biosynthesis of secondary metabolites (rn01110)
Microbial metabolism in diverse environments (rn01120)
Biosynthesis of amino acids (rn01230)
Biosynthesis of cofactors (rn01240)

## Orthologs
aspartate 1-decarboxylase [EC:4.1.1.11] (K01579)
glutamate decarboxylase [EC:4.1.1.15] (K01580)
ornithine decarboxylase [EC:4.1.1.17] (K01581)
lysine decarboxylase [EC:4.1.1.18] (K01582)
arginine decarboxylase [EC:4.1.1.19] (K01583)
arginine decarboxylase [EC:4.1.1.19] (K01584)
arginine decarboxylase [EC:4.1.1.19] (K01585)
diaminopimelate decarboxylase [EC:4.1.1.20] (K01586)
histidine decarboxylase [EC:4.1.1.22] (K01590)
tyrosine decarboxylase [EC:4.1.1.25] (K01592)
aromatic-L-amino-acid/L-tryptophan decarboxylase [EC:4.1.1.28 4.1.1.105] (K01593)
S-adenosylmethionine decarboxylase [EC:4.1.1.50] (K01611)
phosphatidylserine decarboxylase [EC:4.1.1.65] (K01613)
arginine decarboxylase [EC:4.1.1.19] (K02626)
bifunctional diaminopimelate decarboxylase / aspartate kinase [EC:4.1.1.20 2.7.2.4] (K12526)
L-glutamyl-[BtrI acyl-carrier protein] decarboxylase [EC:4.1.1.95] (K13560)
L-2,4-diaminobutyrate decarboxylase [EC:4.1.1.86] (K13745)
carboxynorspermidine decarboxylase [EC:4.1.1.96] (K13747)
tyrosine decarboxylase / aspartate 1-decarboxylase [EC:4.1.1.25 4.1.1.11] (K18933)
sulfinoalanine decarboxylase / aspartate 1-decarboxylase [EC:4.1.1.29 4.1.1.11] (K18966)
phenylalanine decarboxylase [EC:4.1.1.53] (K22427)
L-tryptophan decarboxylase [EC:4.1.1.105] (K22433)
D-ornithine/D-lysine decarboxylase [EC:4.1.1.116] (K23385)
aspartate 1-decarboxylase [EC:4.1.1.11] (K24264)
lysine decarboxylase [EC:4.1.1.18] (K28682)
L-tyrosine/L-DOPA decarboxylase [EC:4.1.1.25 4.1.1.28] (K29212)
